superpathway of tetrahydrofolate biosynthesis

12 reactions in ModelSEED biochemistry, ordered through shared intermediates.

1. GTP 7,8-8,9-dihydrolase (rxn00299): H2O + GTP => Formate + H+ + 7,8-Dihydroneopterin 3'-triphosphate. EC 3.5.4.16
2. R04638 (rxn03173): H2O + 7,8-Dihydroneopterin 3'-triphosphate => PPi + H+ + Dihydroneopterin phosphate. EC 3.6.1.-, 3.6.1.67; dG'0 -9.5 +/- 1.6 kcal/mol (dGPredictor)
3. R04621 (rxn03168): H2O + Dihydroneopterin phosphate => Phosphate + Dihydroneopterin. EC 3.6.1.-; dG'0 -3.6 +/- 0.3 kcal/mol (eQuilibrator)
4. 2-amino-4-hydroxy-6-(D-erythro-1,2,3-trihydroxypropyl)-7,8-dihydropteridine glycolaldehyde-lyase (rxn02504): Dihydroneopterin <=> Glycolaldehyde + 6-hydroxymethyl dihydropterin. EC 4.1.2.25
5. ATP:2-amino-4-hydroxy-6-hydroxymethyl-7,8-dihydropteridine 6'-pyrophosphotransferase (rxn02503): ATP + 6-hydroxymethyl dihydropterin <=> AMP + H+ + 2-Amino-4-hydroxy-6-hydroxymethyl-7-8-dihydropteridinediphosphate. EC 2.7.6.3
6. 2-amino-4-hydroxy-6-hydroxymethyl-7,8-dihydropteridine-diphosphate:4-aminobenzoate 2-amino-4-hydroxydihydropteridine-6-methenyltransferase (rxn02201): ABEE + 2-Amino-4-hydroxy-6-hydroxymethyl-7-8-dihydropteridinediphosphate => PPi + Dihydropteroate. EC 2.5.1.15
7. 7,8-dihydropteroate:L-glutamate ligase (ADP-forming) (rxn01603): ATP + L-Glutamate + Dihydropteroate <=> ADP + Phosphate + H+ + Dihydrofolate. EC 6.3.2.12, 6.3.2.17
8. 5,6,7,8-tetrahydrofolate:NADP+ oxidoreductase (rxn00686): NADP + Tetrahydrofolate <=> NADPH + H+ + Dihydrofolate. EC 1.5.1.3; dG'0 4.5 +/- 1.5 kcal/mol (openTECR)
9. unnamed reaction (rxn41508): NADP + THF-GLU-N <=> NADPH + H+ + DIHYDROFOLATE-GLU-N. EC 1.5.1.3
10. chorismate:L-glutamine aminotransferase (rxn01257): L-Glutamine + Chorismate <=> L-Glutamate + ADC. EC 2.6.1.85
11. 4-amino-4-deoxychorismate pyruvate-lyase (rxn03841): ADC => Pyruvate + H+ + ABEE. EC 4.1.3.38
12. unnamed reaction (rxn47399): L-Glutamate => L-Glutamine + Chorismate. EC 2.6.1.85

Classes: Folate Biosynthesis; Vitamin Biosynthesis; Cofactor, Prosthetic Group, Electron Carrier, and Vitamin Biosynthesis

Contained in: superpathway of tetrahydrofolate biosynthesis and salvage; superpathway of chorismate metabolism

Contains: 4-aminobenzoate biosynthesis; 6-hydroxymethyl-dihydropterin diphosphate biosynthesis I; tetrahydrofolate biosynthesis